L-lysine biosynthesis via AAA pathway in Saccharolobus islandicus (strain Y.G.57.14 / Yellowstone #1) (Sulfolobus islandicus)

Class: Amino-acid biosynthesis

Sub-pathway: L-alpha-aminoadipate from 2-oxoglutarate
Step 1 of 5: Homocitrate synthase, gene YG5714_1230, UniProt C3NDV7, EC 2.3.3.14
  acetyl-CoA + 2-oxoglutarate + H2O => (2R)-homocitrate + CoA + H(+) [RHEA:12929]
  Cofactors: Mg(2+), Mn(2+)
  Function: Catalyzes the aldol-type condensation of 2-oxoglutarate with acetyl-CoA to yield homocitrate. Carries out the first step of the alpha-aminoadipate (AAA) lysine biosynthesis pathway.
  Evidence for the pathway: by similarity

Sub-pathway: L-lysine from L-alpha-aminoadipate (Thermus route)
Step 2 of 5: [LysW]-aminoadipate/[LysW]-glutamate kinase, gene lysZ (YG5714_2106), UniProt C3N871, EC 2.7.2.17, 2.7.2.19
  [amino-group carrier protein]-C-terminal-N-(1,4-dicarboxybutan-1-yl)-L-glutamine + ATP = [amino-group carrier protein]-C-terminal-N-(1-carboxy-5-phosphooxy-5-oxopentan-1-yl)-L-glutamine + ADP [RHEA:41944]
  [amino-group carrier protein]-C-terminal-gamma-(L-glutamyl)-L-glutamate + ATP = [amino-group carrier protein]-C-terminal-gamma-(5-phospho-L-glutamyl)-L-glutamate + ADP [RHEA:52632]
  Location: Cytoplasm
  Evidence for the pathway: by sequence model
Step 5 of 5: [LysW]-lysine/[LysW]-ornithine hydrolase, gene lysK (YG5714_2101), UniProt C3N866, EC 3.5.1.130, 3.5.1.132
  [amino-group carrier protein]-C-terminal-gamma-(L-lysyl)-L-glutamate + H2O = [amino-group carrier protein]-C-terminal-L-glutamate + L-lysine [RHEA:48684]
  [amino-group carrier protein]-C-terminal-gamma-(L-ornithyl)-L-glutamate + H2O = [amino-group carrier protein]-C-terminal-L-glutamate + L-ornithine [RHEA:52676]
  Cofactors: Zn(2+), Co(2+)
  Location: Cytoplasm
  Evidence for the pathway: by sequence model
